SCX (Homo sapiens): relations recorded in Comparative Toxicogenomics Database
This database curates links between chemicals and genes. Its gene-to-gene pairs are inferred by rule, often only because both genes are linked to the same chemical, so the cited papers may not show a direct effect.

SCX has its state changed by PKM [PMID 22936809].
SCX is affected by 17beta-estradiol [PMID 23019147]; N(alpha)-methyl-L-tryptophan [PMID 31054353]; Resveratrol [PMID 22936809, 23557933]; aristolochic acid A [PMID 33212167]; mancozeb [PMID 33396126]; pinostrobin [PMID 37777166]; valproic acid [PMID 29154799].
SCX is in a complex with SIRT1.